Compound: Polygonimitin B
KEGG compound C17809

Properties:
* Formula: C21H22O9
* Exact mass: 418.1264
* Mol weight: 418.394

Classification:
* Lipids > PK  Polyketides > PK13 Aromatic polyketides > PK1306 Dibenzofurans, griseofulvins, dibenzopyrans and xanthones

Cross-references:
* PubChem: 96024114
* ChEBI: 81347
* NIKKAJI: J2.308.622K
